Pathway figure: Metabolic-flow switching of bamboo Pn cells
Paper: Rational metabolic-flow switching for the production of exogenous secondary metabolites in bamboo suspension cells. Taiji Nomura, et al. Sci Rep. 2018;8:13203. PMC6123407, F1

Caption: Metabolic-flow switching of bamboo Pn cells. The HvACT1 gene of barley that encodes agmatine coumaroyltransferase (ACT) was introduced into Pn cells to switch the biosynthetic pathway from producing hydroxycinnamic acid amides (HCAAs) of putrescine to producing those of agmatine.
